# solute carrier family 25 (mitochondrial iron transporter), member 28/37
KEGG ortholog K15113
Symbol: SLC25A28_37, MFRN

Functional classification
KEGG Orthology (KO) > Brite Hierarchies > Protein families: genetic information processing > Mitochondrial biogenesis
KEGG Orthology (KO) > Brite Hierarchies > Protein families: signaling and cellular processes > Transporters
Mitochondrial biogenesis > Mitochondrial DNA transcription, translation, and replication factors > Mitochondrial transcription and translation factors > Other mitochondrial DNA transcription and translation factors
Transporters > Solute carrier family (SLC) > SLC25: Mitochondrial carrier

Genes in model organisms
Homo sapiens (human): SLC25A37, SLC25A28
Mus musculus (house mouse): Gm16867, Slc25a28, Slc25a37
Drosophila melanogaster (fruit fly): mfrn
Caenorhabditis elegans (nematode): mfn-1
Saccharomyces cerevisiae (budding yeast): MRS3, MRS4
Arabidopsis thaliana (thale cress): AT1G07030, AT2G30160
Rattus norvegicus (rat): Slc25a37, Slc25a28
Danio rerio (zebrafish): slc25a28, slc25a37
Schizosaccharomyces pombe (fission yeast): mrs3
Oryza sativa japonica (Japanese rice): 4332542

Cross-references
GO: 0005381
TC: 2.A.29.5

References
Li FY et al. Characterization of a novel human putative mitochondrial transporter homologous to the yeast mitochondrial RNA splicing proteins 3 and 4. FEBS Lett 494:79-84 (2001) doi:10.1016/S0014-5793(01)02319-5
Li QZ et al. Rapid decrease of RNA level of a novel mouse mitochondria solute carrier protein (Mscp) gene at 4-5 weeks of age. Mamm Genome 12:830-6 (2001) doi:10.1007/s00335001-2075-1
